A logical model


Species
- i_pMHCII_binding: levels 0-1; fixed
- i_pMHCII_agonist: levels 0-1; fixed
- i_pMHCII_dose: levels 0-1; fixed
- i_pMHCII_affinity: levels 0-1; fixed
- TCRalphabeta: levels 0-1
- pTCR: levels 0-1
- i_CD80: levels 0-1; fixed. Name:T-lymphocyte activation antigen CD80, CD_antigen:CD8 Alternative name(s):Activation B7-1 antigen, BB1, CTLA-4 counter-receptor B7.1 (B7) Gene:CD80 (CD28LG, CD28LG1, LAB7) UniProt:P33681 HUGO:CD80 HGNC:1700 . ISBN:9780323222754 Abbas,...,Pillai 2012 (Book) Cited for: CD80 forms dimers Cited for: CD80 is induced late after APC activation . PMID:23470321 Chen,Flies 2013 (Review) Cited for: CD80 is a ligand for CD28 Cited for: CD28 and CTLA4 can bind CD80, CD86 and ICOSLG Cited for: CD28 and CTLA4 can bind with CD80/CD86 and ICOSLG in the same time Cited for: CD86 is constitutively expressed
- i_CD86: levels 0-1; fixed. Name:T-lymphocyte activation antigen CD86, CD_antigen:CD86 Alternative name(s):Activation B7-2 antigen, B70, BU63, CTLA-4 counter-receptor B7.2, UN-1 Gene:CD86 (CD28LG2) UniProt:P42081 HUGO:CD86 HGNC:1705 . ISBN:9780323222754 Abbas,...,Pillai 2012 (Book) Cited for: CD86 exists as monomer Cited for: CD86 is induced immediately after APC activation . PMID:23470321 Chen,Flies 2013 (Review) Cited for: CD86 is a ligand for CD28 Cited for: CD28 and CTLA4 can bind CD80, CD86 and ICOSLG Cited for: CD28 and CTLA4 can bind with CD80/CD86 and ICOSLG in the same time Cited for: CD86 is constitutively expr
- CD28: levels 0-1. CD_antigen:CD28 Name:T-cell-specific surface glycoprotein CD28 Alternative name(s):TP44 Gene:CD28 UniProt:P10747 HUGO:CD28 HGNC:1653 . PMID:11828322 Holdorf,...,Shaw 2002 Cited for: TCR crosslinking alone not sufficient for LCK autophosphorylation Cited for: PTPRC not involved in preventing LCK autophosphorylation after TCR cross-linking Cited for: CD4 and CD28 cooperate to induce LCK autophosphorylation . PMID:17722974 Saez-Rodriguez,...,Schraven 2007 (Model) Cited for: CD28 stimulation induces JNK activation independently of PI3K . ISBN:9780781765190 Paul 2008 Fundamental immunology 6th ed (
- CTLA4: levels 0-1
- IDO_DC: levels 0-1
- i_ICOSLG: levels 0-1; fixed. Name:ICOS ligand Alternative name(s):B7 homolog 2 (B7-H2), B7-like protein Gl50, B7-related protein 1 (B7RP-1) CD_antigen: CD275 Gene:ICOSLG (B7H2, B7RP1, ICOSL, KIAA0653) UniProt:O75144 HUGO:ICOSLG HGNC:17087 . PMID:23470321 Chen,Flies 2013 (Review) +Cited for: ICOSLG binds ICOS +Cited for: ICOSLG is the only ligand for ICOS +Cited for: CD28 and CTLA4 can bind CD80, CD86 and ICOSLG Cited for: ICOS binds ICOSLG with higher affinity than CD28 or CTLA4 Cited for: CD28 and CTLA4 can bind with CD80/CD86 and ICOSLG in the same time
- ICOS: levels 0-1. Name:Inducible T-cell costimulator Alternative name(s):Activation-inducible lymphocyte immunomediatory molecule CD_antigen: CD278 Gene:ICOS (AILIM) UniProt:Q9Y6W8 HUGO:ICOS HGNC:5351 . PMID:19426218 Riley 2009 (Review) -Cited for: ICOS forms homodimers . ISBN:9780323222754 Abbas,...,Pillai 2012 (Book) -Cited for: ICOS is needed for Tfh development . PMID:23470321 Chen,Flies 2013 (Review) +Cited for: ICOS binds PI3K complex +Cited for: ICOS doesn't bind GRB2 +Cited for: ICOS doesn't bind LCK -Cited for: ICOS doesn't induce IL2 production as much as CD28 +Cited for: ICOSLG binds ICOS +Cited for:
- i_CD5: levels 0-1; fixed
- i_ALCAM: levels 0-1; fixed
- CD6: levels 0-1
- i_CD274: levels 0-1; fixed
- i_PDCD1LG2: levels 0-1; fixed
- PDCD1: levels 0-1
- i_TNFRSF14: levels 0-1; fixed. CD_antigen: CD270 Name:Tumor necrosis factor receptor superfamily member 14 Alternative name(s):Herpes virus entry mediator A, (Herpesvirus entry mediator A, HveA), Tumor necrosis factor receptor-like 2 (TR2) Gene:TNFRSF14 (HVEA, HVEM), ORF Names:UNQ329/PRO509 UniProt:Q92956 HUGO:TNFRSF14 HGNC:11912 . "[TNFRSF14] Receptor for BTLA. Receptor for TNFSF14/LIGHT and homotrimeric TNFSF1/lymphotoxin-alpha." TNFRSF14 UniProt Function (09/08/2016) . PMID:23470321 Chen,Flies 2013 (Review) +Cited for: BTLA binds TNFRSF14 -Cited for: TNFRSF14 is expressed by naive T cells -Cited for: TNFRSF14 is down-reg
- BTLA: levels 0-1. CD_antigen: CD272 Name:B- and T-lymphocyte attenuator Alternative name(s):B- and T-lymphocyte-associated protein Gene:BTLA UniProt:Q7Z6A9 HUGO:BTLA HGNC:21087 .
- i_LGALS9: levels 0-1; fixed
- TIM3: levels 0-1
- i_OX40L: levels 0-1; fixed
- OX40: levels 0-1
- i_cAMP: levels 0-1
- PKA: levels 0-1. Description: when inactive, a tetramer made out of 2 regulatory subunits and 2 catalytic subunits. cAMP binds the regulatory subunits, freeing the catalytic units. .
- CD4: levels 0-1. CD4 ligation event. . Name:T-cell surface glycoprotein CD4, CD_antigen:CD4 Alternative name(s):T-cell surface antigen T4/Leu-3 Gene:CD4 UniProt:P01730 HUGO:CD4 HGNC:1678 . PMID:3262426 Veillette,...,Bolen 1988 (Research article) Cited for: CD4 and LCK bind in mouse T cells . PMID:2455897 Rudd,...,Schlossman 1989 (Research article) Cited for: CD4 and LCK bind in human T cells Cited for: LCK bound to CD4 is catalytically active . PMID:11828322 Holdorf,...,Shaw 2002 Cited for: CD4 and CD28 cooperate to induce LCK autophosphorylation . PMID:12876557 Rudd,Schneider 2003 Cited for: CD4 and MHC bind
- f_MAL: levels 0-1. Name:Myelin and lymphocyte protein Alternative name(s):T-lymphocyte maturation-associated protein Gene:MAL UniProt:P21145 HUGO:MAL HGNC:6817 . "Could be an important component in vesicular trafficking cycling between the Golgi complex and the apical plasma membrane." MAL UniProt Function (07/03/2017) . PMID:23931554 Ventimiglia,Alonso 2013 (Review) Cited for: MAL transports LCK to the plasma membrane Cited for: MAL translocates from recycling endosome
- f_UNC119: levels 0-1. Name:Protein unc-119 homolog A Alternative name(s):Retinal protein 4 (hRG4) Gene:UNC119 (RG4) UniProt:Q13432 HUGO:UNC119 HGNC:12565 . PMID:23931554 Ventimiglia,Alonso 2013 (Review) Cited for: UNC119 targets LCK to the plasma membrane Cited for: UNC119 targets FYN to the plasma membrane
- f_RAB11A: levels 0-1. Name:Ras-related protein Rab-11A (Rab-11) Alternative name(s):YL8 Gene:RAB11A (RAB11) UniProt:P62491 HUGO:RAB11A HGNC:9760 . RAB11A "Translocates with RAB11FIP2 from the vesicles of the endocytic recycling compartment (ERC) to the plasma membrane (PubMed:11994279)." RAB11A UniProt Subcellular location (07/03/2017) . PMID:23931554 Ventimiglia,Alonso 2013 (Review) Cited for: RAB11A targets LCK to the plasma membrane
- f_PTPRJ: levels 0-1
- 14-3-3: symbol f_14_3_3; levels 0-1
- f_PRKDC: levels 0-1
- f_MDM2: levels 0-1
- f_NCKAP1L: levels 0-1. Name:Nck-associated protein 1-like Alternative name(s):Hematopoietic protein 1, Membrane-associated protein HEM-1 Gene:NCKAP1L (HEM1) UniProt:P55160 HUGO:NCKAP1L HGNC:4862 . PMID:19290927 Gu,...,Pendergast 2009 Cited for: WASF2 and NCKAP1L bind . PMID:20969869 Park,...,Iritani 2010 (Review) Cited for: WAVE complex composition
- f_NCKAP1: levels 0-1. Name:Nck-associated protein 1 (NAP 1) Alternative name(s):Membrane-associated protein HEM-2, p125Nap1 Gene:NCKAP1 (HEM2, KIAA0587, NAP1) UniProt:Q9Y2A7 HUGO:NCKAP1 HGNC:7666 . [NCKAP1] "Part of the WAVE complex that regulates lamellipodia formation. The WAVE complex regulates actin filament reorganization via its interaction with the Arp2/3 complex. Actin remodeling activity is regulated by RAC1." NCKAP1 UniProt Function (15/03/2017) . PMID:19290927 Gu,...,Pendergast 2009 Cited for: WASF2 and NCKAP1 bind Cited for: NCKAP1L or NCKAP1 in the WAVE complex . PMID:20969869 Park,...,Iritani 2010 (Re
- f_BAIAP2: levels 0-1. Name:Brain-specific angiogenesis inhibitor 1-associated protein 2 (BAI-associated protein 2, BAI1-associated protein 2, Protein BAP2) Alternative name(s):Fas ligand-associated factor 3 (FLAF3), Insulin receptor substrate p53/p58 (IRS-58, IRSp53/58), Insulin receptor substrate protein of 53 kDa (IRSp53, Insulin receptor substrate p53) Gene:BAIAP2 UniProt:Q9UQB8 HUGO:BAIAP2 HGNC:947 . PMID:20969869 Park,...,Iritani 2010 (Review) Cited for: WAVE complex activated by BAIAP2 Cited for: BAIAP2 localizes WAVE to the plasma membrane
- f_CYFIP1: levels 0-1. Name:Cytoplasmic FMR1-interacting protein 1 Alternative name(s):Specifically Rac1-associated protein 1 (Sra-1), p140sra-1 Gene:CYFIP1 (KIAA0068) UniProt:Q7L576 HUGO:CYFIP1 HGNC:13759 . PMID:19290927 Gu,...,Pendergast 2009 Cited for: WASF2 and CYFIP1 bind . PMID:20969869 Park,...,Iritani 2010 (Review) Cited for: WAVE complex composition
- f_BRK1: levels 0-1. Name: Protein BRICK1 (BRK1) Gene:BRK1, C3orf10 (ORF Names:HSPC300, MDS027) UniProt:Q8WUW1 HUGO:BRK1 HGNC:23057 . PMID:20969869 Park,...,Iritani 2010 (Review) Cited for: WAVE complex composition
- f_WASF2: levels 0-1. Name:Wiskott-Aldrich syndrome protein family member 2 (WASP family protein member 2) Alternative name(s):Protein WAVE-2, Verprolin homology domain-containing protein 2 Gene:WASF2 (WAVE2) UniProt:Q9Y6W5 HUGO:WASF2 HGNC:12733 . PMID:17259969 Billadeau,...,Gomez 2007 (Review) Cited for: WASF2 activates CRAC channels . PMID:19290927 Gu,...,Pendergast 2009 Cited for: ABL1 and WASF2 bind Cited for: WASF2 binds RAC1 and ARP2/3 Cited for: WASF2 and CYFIP1 bind Cited for: WASF2 and NCKAP1L bind Cited for: WASF2 and NCKAP1 bind Cited for: WASF2 and ABI1 bind Cited for: WASF2 and ABI2 bind . PMID:1938689
- f_ABI1: levels 0-1. Name:Abl interactor 1 Alternative name(s):Abelson interactor 1 (Abi-1), Abl-binding protein 4 (AblBP4), Eps8 SH3 domain-binding protein (Eps8-binding protein), Nap1-binding protein (Nap1BP), Spectrin SH3 domain-binding protein 1, e3B1 Gene:ABI1 (SSH3BP1) UniProt:Q8IZP0 HUGO:ABI1 HGNC:11320 . PMID:19290927 Gu,...,Pendergast 2009 Cited for: WASF2 and ABI1 bind Cited for: ABI1 in the WAVE complex . PMID:20969869 Park,...,Iritani 2010 (Review) Cited for: WAVE complex composition
- f_ABI2: levels 0-1. Name:Abl interactor 2 Alternative name(s):Abelson interactor 2 (Abi-2), Abl-binding protein 3 (AblBP3), Arg-binding protein 1 (ArgBP1) Gene:ABI2 (ARGBPIA) UniProt:Q9NYB9 HUGO:ABI2 HGNC:24011 . PMID:19290927 Gu,...,Pendergast 2009 Cited for: WASF2 and ABI2 bind Cited for: ABI2 in the WAVE complex . PMID:20969869 Park,...,Iritani 2010 (Review) Cited for: WAVE complex composition
- f_ACTR2: levels 0-1. Name:Actin-related protein 2 Alternative name(s):Actin-like protein 2 Gene:ACTR2 (ARP2) UniProt:P61160 HUGO:ACTR2 HGNC:169 . PMID:19290927 Gu,...,Pendergast 2009 (Review) Cited for: WASF2 binds RAC1 and ARP2/3 . PMID:19386893 Huse 2009 (Graphical review) Cited for: RAC1 activates ARP2/3 through the WAVE complex Cited for: CDC42 activates ARP2/3 through WAS . PMID:20610546 Balagopalan,...,Sommers 2010 (Review) Cited for: Activated WAS binds ARP2/3 . PMID:20969869 Park,...,Iritani 2010 (Review) Cited for: Arp2/3 polymerises Actin
- f_ACTR3: levels 0-1. Species (id=s1588, name=ARP3; TCR_activation_Celine_Hernandez_2.xml) Protein (id=pr163, name=ARP3) Name:Actin-related protein 3 Alternative name(s):Actin-like protein 3 Gene:ACTR3 (ARP3) UniProt:P61158 HUGO:ACTR3 HGNC:170 . PMID:19290927 Gu,...,Pendergast 2009 (Review) Cited for: WASF2 binds RAC1 and ARP2/3 . PMID:19386893 Huse 2009 (Graphical review) Cited for: RAC1 activates ARP2/3 through the WAVE complex Cited for: CDC42 activates ARP2/3 through WAS . PMID:20610546 Balagopalan,...,Sommers 2010 (Review) Cited for: Activated WAS binds ARP2/3 . PMID:20969869 Park,...,Iritani 2010 (Review) Cit
- f_PRDX1: levels 0-1
- f_CRACR2A: levels 0-1
- f_ROS: levels 0-1
- f_RCAN1: levels 0-1. Name:Calcipressin-1 Alternative name(s):Adapt78, Down syndrome critical region protein 1, Myocyte-enriched calcineurin-interacting protein 1 (MCIP1), Regulator of calcineurin 1 Gene:RCAN1 (ADAPT78, CSP1, DSC1, DSCR1) UniProt:P53805 HUGO:RCAN1 HGNC:3040 . "[RCAN1] Inhibits calcineurin-dependent transcriptional responses by binding to the catalytic domain of calcineurin A." RCAN1 UniProt Function (06/01/2017) . PMID:15928679 Macian 2005 (Review) +Cited for: Calcineurin activity inhibited by Calcipressin (RCAN1)
- f_CABIN1: levels 0-1. Name:Calcineurin-binding protein cabin-1 Alternative name(s):Calcineurin inhibitor (CAIN) Gene:CABIN1 (KIAA0330) UniProt:Q9Y6J0 HUGO:CABIN1 HGNC:24187 . "[CABIN1] May serve as a negative regulator of T-cell receptor (TCR) signaling via inhibition of calcineurin. Inhibition of activated calcineurin is dependent on both PKC and calcium signals." CABIN1 UniProt Function (10/11/2016) . PMID:15928679 Macian 2005 (Review) +Cited for: Calcineurin activity inhibited by CABIN1
- f_AKAP5: levels 0-1. Name:A-kinase anchor protein 5 (AKAP-5) Alternative name(s):A-kinase anchor protein 79 kDa (AKAP 79), H21, cAMP-dependent protein kinase regulatory subunit II high affinity-binding protein Gene:AKAP5 (AKAP79) UniProt:P24588 HUGO:AKAP5 HGNC:375 . PMID:9765270 Kashishian,...,Lai 1998 Cited for: AKAP5 inhibits NFAT activation CEH: Could it be that overexpression saturates binding to Orai1 with non-calcineurin-bound AKAP5? . PMID:15928679 Macian 2005 (Review) Cited for: Calcineurin activity inhibited by AKAP5 . PMID:26400989 Prakriya,Lewis 2015 (Review) Cited for: AKAP5 localizes Calcineurin close
- f_BBC3: levels 0-1
- f_APAF1: levels 0-1
- f_DEPTOR: levels 0-1
- f_RICTOR: levels 0-1
- f_MLST8: levels 0-1
- f_MTOR: levels 0-1
- f_Glucose: levels 0-1
- MAP2K6: levels 0-1
- f_DUSP2: levels 0-1
- f_DUSP4: levels 0-1
- DUSP5: levels 0-1
- f_DUSP6: levels 0-1
- f_DUSP10: levels 0-1
- f_DUSP22: levels 0-1
- f_Axin1: levels 0-1
- f_SMAD3: levels 0-1
- f_Th1: levels 0-1
- f_BAT3: levels 0-1
- INF2: levels 0-1. Name:Inverted formin-2 Alternative name(s):HBEBP2-binding protein C Gene:INF2 (C14orf151, C14orf173) UniProt:Q27J81 HUGO:INF2 HGNC:23791 . PMID:23931554 Ventimiglia,Alonso 2013 (Review) Cited for: MAL uses INF2 to target LCK to the plasma membrane Cited for: CDC42 bind INF2 Cited for: CDC42 regulates LCK transport Cited for: RAC1 bind INF2 Cited for: RAC1 regulates LCK transport
- LCK: levels 0-1. Activation of CD4 induces localisation of bound LCK. Questions: * Is it possible to have pS59 phosphorylation without prior pY394 ? Yes. It can probably also happen in "closed" conformation (Y505 phosphorylated). * Does pS59 of LCK disrupt binding on SH2 domain of: - PTPN6? Yes, see PMID:12577055. - PTPN22? Unknown. - PTPRC? Unknown. * In a LCK/LIME1/CSK complex, can other phosphatases act on LCK? - CSK and LCK bind LIME1 through their SH2 domains (PMID:23931554). - PTPN22 binds CSK on its SH3 domain (PMID:23931554). So, yes. - PTPN6 binds LCK on its SH2 domain (PMID:23931554) (and is disrupte
- pY505LCK: levels 0-1. LCK phosphorylated on Tyrosine 505. . PMID:14610046 Brdicková,...,Horejsí 2003 (Research article) Cited for: pY505LCK bound to LIME1 doesn't inactivate . PMID:23931554 Ventimiglia,Alonso 2013 (Review) Cited for: PTPN22/CSK complex converts active pTyr394 LCK into inactive pTyr505 LCK . PMID:23931554 Ventimiglia,Alonso 2013 (Review) Cited for: PTPRC de-phosphorylates pTyr505 LCK Cited for: PTPRC de-phosphorylates pTyr394 LCK
- pY394LCK: levels 0-1. LCK phosphorylated on Tyrosine 394. To check: interaction between PTPN22 and LIME1. Here: LIME1 makes PTPN22 inefficient (inhibition of LIME1 on PTPN22). . PMID:23524462 Brownlie,Zamoyska 2013 (Review) Cited for: LCK auto-phosphorylates on Tyr394 Cited for: FYN phosphorylates LCK on Tyr394 Cited for: PTPRC dephosphorylates LCK on Tyr394 Cited for: PTPN22 dephosphorylates LCK on Tyr394 Cited for: PTPN6 dephosphorylates LCK on Tyr394 . PMID:23931554 Ventimiglia,Alonso 2013 (Review) Cited for: PTPN22/CSK complex converts active pTyr394 LCK into inactive pTyr505 LCK Cited for: PTPRC de-phosphoryla
- pS59LCK: levels 0-1. PMID:8114715 Lorenz,...,Neel 1994 (Research article) Cited for: PTPN6 phosphorylated on Y564 by LCK in Lck-overexpressing lymphoma cell line LSTRA Cited by: PMID:17291189 Pao,..,Neel 2007 . PMID:7597029 Joung,...,Shin 1995 (Research article) Cited for: First description of S59 effect Cited for: LCK phosphorylated on S59 by ERK protects it from phosphotyrosyl proteins in Jurkat T cells Cited for: LCK phosphorylated on S59 by ERK protects it from phosphotyrosyl proteins in Hela CD4+ cells Cited by: PMID:17291189 Pao,..,Neel 2007 . PMID:12577055 Stefanová,...,Germain 2003 (Research article) Cited
- LCK_activity: levels 0-1. Activity level of LCK. Depends on phosphorylation profile. . Name:Tyrosine-protein kinase Lck (LCK) (EC:2.7.10.2) Alternative name(s):Leukocyte C-terminal Src kinase (LSK), Lymphocyte cell-specific protein-tyrosine kinase, Protein YT16, Proto-oncogene Lck, T cell-specific protein-tyrosine kinase, p56-LCK, Lymphocyte-specific c-src family protein tyrosine kinase Gene:LCK UniProt:P06239 HUGO:LCK HGNC:6524 . PMID:3262426 Veillette,...,Bolen 1988 (Research article) Cited for: CD4 and LCK bind in mouse T cells . PMID:2455897 Rudd,...,Schlossman 1989 (Research article) Cited for: CD4 and LCK bind in
- CSK: levels 0-1. NB: need to read and include Davidson, D., Zhong, M. C., Pandolfi, P. P., Bolland, S., Xavier, R. J., Seed, B., Li, X., Gu, H. and Veillette, A. (2016) ‘The Csk-Associated Adaptor PAG Inhibits Effector T Cell Activation in Cooperation with Phosphatase PTPN22 and Dok Adaptors’, Cell Reports, 17(10), pp. 2776–2788. doi: 10.1016/j.celrep.2016.11.035. . Name:Tyrosine-protein kinase CSK (EC:2.7.10.2) Alternative name(s):C-Src kinase, Protein-tyrosine kinase CYL Gene:CSK UniProt:P41240 HUGO:CSK HGNC:2444 . PMID:10790433 Brdicka,...,Schraven 2000 (Research article) Cited for: pPAG1 and CSK bind Cited
- PAG1: levels 0-1. PAG1. Phosphorylated and thus active in unstimulated cells, able to recruit CSK to the lipid raft. Hypothesis: TCR activation de-phosphorylates PAG1 (by which phosphatase??), releasing CSK. . Name:Phosphoprotein associated with glycosphingolipid-enriched microdomains 1 Alternative name(s):Csk-binding protein, Transmembrane adapter protein PAG, Transmembrane phosphoprotein Cbp Gene:PAG1 (CBP, PAG) UniProt:Q9NWQ8 HUGO:PAG1 HGNC:30043 . "[PAG1] Promotes CSK activation and recruitment to lipid rafts, which results in LCK inhibition. Inhibits immunological synapse formation by preventing dynamic ar
- LIME1: levels 0-1
- PTPN6: levels 0-1
- PTPN22: levels 0-1. Name: Tyrosine-protein phosphatase non-receptor type 22 (PTPN22) (EC:3.1.3.48) Alternative name(s): Hematopoietic cell protein-tyrosine phosphatase 70Z-PEP, Lymphoid phosphatase (LyP), PEST-domain phosphatase (PEP) Gene:PTPN22 (PTPN8) UniProt:Q9Y2R2 HUGO:PTPN22 HGNC:9652 . [PTPN22] "Dephosphorylates ZAP70 at its activating 'Tyr-493' residue (PubMed:16461343)." PTPN22 UniProt Function (10/11/2016) . [PTPN22] "Dephosphorylates LCK at its activating 'Tyr-394' residue (PubMed:21719704)." PTPN22 UniProt Function (10/11/2016) . [PTPN22] "Acts as negative regulator of T-cell receptor (TCR) signaling
- PTPRC: levels 0-1. CD_antigen:CD45 Name:Receptor-type tyrosine-protein phosphatase C (PTPRC) EC:3.1.3.48 Alternative name(s):Leukocyte common antigen (L-CA), T200 Gene:PTPRC (CD45) UniProt:P08575 HUGO:PTPRC HGNC:9666 . PMID:2455897 Rudd,...,Schlossman 1989 (Research article) Cited for: PTPRC is a phosphatase potentially targeting LCK . PMID:11828322 Holdorf,...,Shaw 2002 Cited for: PTPRC not involved in preventing LCK autophosphorylation after TCR cross-linking . PMID:18728635 Acuto,...,Michel 2008 (Review) Cited for: PTPRC activates LCK through de-phosphorylation of TYR505 . PMID:19290927 Gu,...,Pendergast 2009
- PTPN11: levels 0-1
- PP2A: levels 0-1
- CBL: levels 0-1. Name:E3 ubiquitin-protein ligase CBL Alternative name(s):Casitas B-lineage lymphoma proto-oncogene, Proto-oncogene c-Cbl, RING finger protein 55, Signal transduction protein CBL Gene:CBL (CBL2, RNF55) UniProt:P22681 HUGO:CBL HGNC:1541 .
- CBLB: levels 0-1
- INPP5D: levels 0-1
- FYN: levels 0-1
- ZAP70: levels 0-1. Name:Tyrosine-protein kinase ZAP-70 Gene:ZAP70 (SRK) Alternative name(s):70 kDa zeta-chain associated protein, Syk-related tyrosine kinase EC:2.7.10.2 UniProt:P43403 HUGO:ZAP70 HGNC:12858 . "[PTPN22] Dephosphorylates ZAP70 at its activating 'Tyr-493' residue (PubMed:16461343)." PTPN22 UniProt Function (10/11/2016) . PMID:17291189 Pao,..,Neel 2007 (Review) Cited for: PTPN6 targets ZAP70 . PMID:20610546 Balagopalan,...,Sommers 2010 (Review) Cited for: CBL targets ZAP70 for degradation in T cells . PMID:22981631 Kannan,...,August 2012 (Review) Cited for: CBL targets ZAP70 for degradation Cited fo
- LAT: levels 0-1
- GRB2: levels 0-1
- SOS: levels 0-1
- GAB2: levels 0-1
- GRAP2: levels 0-1
- GRAP: levels 0-1
- LCP2: levels 0-1
- ITK: levels 0-1
- SHB: levels 0-1
- TXK: levels 0-1
- MAP4K1: levels 0-1
- MAP4K3: levels 0-1. Name:Mitogen-activated protein kinase kinase kinase kinase 3 (EC:2.7.11.1) Alternative name(s):Germinal center kinase-related protein kinase (GLK), MAPK/ERK kinase kinase kinase 3 (MEK kinase kinase 3, MEKKK 3) Gene:MAP4K3 (RAB8IPL1) UniProt:Q8IVH8 HUGO:MAP4K3 HGNC:6865 .
- PLCG1_binding: levels 0-1
- PTEN: levels 0-1
- PI3K: levels 0-2. Name:Phosphatidyl Inositol (3,4,5) kinase (PI3K) Description:Complex of two subunits p85 and p110 .
- PIP2: levels 0-1
- IP3: levels 0-1. Name:inositol 1,4,5-trisphosphate (IP3) IUPAC:1D-myo-inositol 1,4,5-tris(phosphate) CHEBI:203600 . ISBN:9780323222754 Abbas,...,Pillai 2012 (Book) Cited for: IP3-caused cytosolic calcium increase happens fast after TCR stimulation . PMID:23860253 Joseph,...Barda-Saad 2014 (Review) Cited for: PLCG1 produces IP3 from PIP2 . PMID:26400989 Prakriya,Lewis 2015 (Review) Cited for: Calcium store refill is a slow process . PMID:27048564 Taylor,Konieczny 2016 Cited for: Each IP3R of the IP3R tetramer must bind IP3 for it to open Citing: PMID:27048566 Alzayady,...,Yule 2016
- DAG: levels 0-1. Name:diacylglycerol, 1,2-diglyceride (DAG) IUPAC:1,2-diglycerides CHEBI:49172 . Description: DAG acts as an anchor to cytosolic proteins like PKC-theta and RasGrp. .
- PIP3: levels 0-1
- PDPK1: levels 0-1. Name:3-phosphoinositide-dependent protein kinase 1 (hPDK1) (EC:2.7.11.1) Gene:PDPK1 (PDK1) UniProt:O15530 HUGO:PDPK1 HGNC:8816 .
- AKT1: levels 0-1
- FOXO1: levels 0-1
- GSK3A: levels 0-1
- GSK3B: levels 0-1. Name:Glycogen synthase kinase-3 beta (EC:2.7.11.26) (GSK-3 beta) Alternative name(s):Serine/threonine-protein kinase GSK3B (EC:2.7.11.1) Gene:GSK3B UniProt:P49841 HUGO:GSK3B HGNC:4617 .
- TP53: levels 0-1
- CDKN1A: levels 0-1
- CDKN1B: levels 0-1
- Quiescence: levels 0-1
- PCNA: levels 0-1
- CTNNB1: levels 0-1
- CCND1: levels 0-1
- MYC: levels 0-1
- Proliferation: levels 0-1
- PRKCQ: levels 0-1. Name:Protein kinase C theta type (EC:2.7.11.13) Alternative name(s):nPKC-theta Gene:PRKCQ (PRKCT) UniProt:Q04759 HUGO:PRKCQ HGNC:9410 . "Calcium-independent and phospholipid-dependent protein kinase." NCBI Gene 5588 (RefSeq 2008) on 24/04/2016 . PMID:21084670 Wen,...,Miller 2010 (Review) Cited for: PKC is a strong CREB activator . PMID:20610546 Balagopalan,...,Sommers 2010 +Cited for: CBL targets PRKCQ for degradation in T cells PMID:21983831 Chuang,...,Tan 2011 (Research article) +Cited for: PRKCQ necessary for NFKB activation +Cited for: MAP4K3 activates PRKCQ . PMID:22012436 Dustin 2011 (Ne

This is source.multivalued (SBML model, repository sybila/biodivine-boolean-models).



Nodes starting with "i_" are input nodes and serve to compute stable states. Nodes starting with "f_" are fixed values and should be reduced as they are not important in a first time for the stable states computation.
########## Quality check:
- If there is no input except LCK, it auto-phosphorylates uniquely on Y394: pY394LCK becomes active.
- LCK phosphorylated on any site is stable, even if Y394 always gets auto-phosphorylated.
- If CSK is active and then turned off (LCK on, no negative effect on pY505LCK), there are two stable states where pY505LCK is on and off in the same simulation, depending on whether CSK had time or not to have an effect on pY505LCK before its de-activation.
########## Observations
- LCK/PTPN6/ERK1 feedbacks: the only way to have multistability compatible with an incoherent feedforward loop is by rendering activated PTPN6 insensitive to the consequence of LCK inactivation (add a positive feedback loop on PTPN6).
- At resting steady state, if the simulation starts with non-null Calcium_cyt, it stays because mitochondria is set to 1. Mitochondria should be depending on the cytoskeleton remodelling in one way or another to avoid that. And so should be INF2.
########## Open questions
- Merge TCRalphabeta and pTCR? This will create additional cycles (thus multistability) in the proximal signalling module with PTPN22, LCKactivity,...
- Need to read and include Davidson, D., Zhong, M. C., Pandolfi, P. P., Bolland, S., Xavier, R. J., Seed, B., Li, X., Gu, H. and Veillette, A. (2016) ‘The Csk-Associated Adaptor PAG Inhibits Effector T Cell Activation in Cooperation with Phosphatase PTPN22 and Dok Adaptors’, Cell Reports, 17(10), pp. 2776–2788. doi: 10.1016/j.celrep.2016.11.035. Especially, check when/how is PTPN22 active on relatively to LCK and LIME1.
########## LCK module
Answered questions: * Is it possible to have pS59 phosphorylation without prior pY394 ? Yes. * Does pS59 on SH2 domain of LCK disrupt binding of: - PTPN6? Yes, see PMID:12577055. - PTPN22? Unknown. - PTPRC? Unknown. * In a LCK/LIME1/CSK complex, can other phosphatases act on LCK? - CSK and LCK bind LIME1 through their SH2 domains (PMID:23931554). - PTPN22 binds CSK on its SH3 domain (PMID:23931554). So, a priori, yes? But this hypothesis conpletely dirsupts the model! - PTPN6 binds LCK on its SH2 domain (PMID:23931554) (and is disrupted by S59 phosphorylation). So, no, PTPN6 binding would be prevented by in-place LIME1 binding. - PTPRC binds the SH2 domain of LCK (PMID:23931554) (and is physically excluded from micro-clusters formed after TCR triggering (PMID:23931554)). So, no.
########## CD28 co-stimulation
If no co-stimulation, PP2A is still active because still bound to CD28. Does PP2A have an effect on ZAP70? If yes, how is it possible that NFAT (and DGKA) becomes active if the signal is stopped at ZAP70 activation step?
########## Calcium module
Following TCR engagement: - Calcium influx happens whithin seconds (PMID:23860253) - Cytoskeleton needs elevated calcium for actin rearrangements (PMID:23860253) and vice-versa.
See calcium module sub-model.
########## Apoptosis
APAF1 is an input. How do we decide when it becomes activated? Same question for BBC3. (part 1 of 3)